phenylacetate degradation I (aerobic) (PWY0-321)

Organism: Pseudomonas aeruginosa PAO1
Source: PAMDB

Proteins
Beta-ketoadipyl-CoA thiolase (paaJ, PA0228); probable 3-hydroxyacyl-CoA dehydrogenase (PA5188); probable 3-hydroxyacyl-CoA dehydrogenase (PA1737); probable enoyl-CoA hydratase/isomerase (PA3591); probable enoyl CoA-hydratase/isomerase (PA3426); Fatty acid oxidation complex subunit alpha (fadB, PA3014); probable enoyl-CoA hydratase/isomerase (PA2841); probable enoyl-CoA hydratase/isomerase (PA1821); probable enoyl-CoA hydratase/isomerase (PA1748); probable enoyl-CoA hydratase/isomerase (PA1629); probable enoyl-CoA hydratase/isomerase (PA1240); probable enoyl-CoA hydratase/isomerase (PA0745); probable enoyl-CoA hydratase/isomerase (PA4980); probable enoyl-CoA hydratase/isomerase (PA4330); probable enoyl-CoA hydratase/isomerase (PA2767); probable enoyl-CoA hydratase/isomerase (PA1021); probable enoyl-CoA hydratase/isomerase (PA0744)

Metabolites
ATP; phenylacetate; AMP; diphosphate; 3-oxo-5,6-didehydrosuberyl-CoA+semialdehyde; 2-oxepin-2(3H)-ylideneacetyl-CoA; 3-oxo-5,6-didehydrosuberyl-CoA; 2,3-didehydroadipyl-CoA; NADPH; oxygen; phenylacetyl-CoA; 2-(1,2-epoxy-1,2-dihydrophenyl)acetyl-CoA; NADP+; H2O; NAD+; 3-hydroxyadipyl-CoA; H+; NADH; acetyl-CoA; succinyl-CoA; 3-oxoadipyl-CoA; coenzyme+A